ADAM17 expression induction
Key event 1937, AOP-Wiki

Level of organisation: Cellular

Part of:
- ACE2 downregulation following SARS-CoV-2 infection triggers dysregulation of RAAS and can lead to heart failure. (AOP 427, as key event)